qrfpra (ZFIN:ZDB-GENE-090313-105)
GO-CAM causal activity model. Organism: Danio rerio.

Annotated activities:
- qrfpra acts causally upstream of or within locomotory behavior [genetic interaction: PMID 26865608]
- qrfpra acts causally upstream of or within sleep [genetic interaction: PMID 26865608]